TP53
green monkey, PhosphoSitePlus regulatory sites

Protein type: Activator; DNA-binding; Motility/polarity/chemotaxis; Nuclear receptor co-regulator; Transcription factor; Tumor suppressor
UniProt: P13481

Modified sites with a known effect (1):
- S15 phosphorylation: PSIEPPLsQETFSDL | domain P53_TAD | function: molecular association, regulation | protein binding: BLM (induced); ATRX (induced); MRE11A (induced); RAD51 (induced) | PMID 15806145
